Organism: Escherichia coli K-12 MG1655
General function: translation
Specific function: This protein binds directly to at least 2 domains of the 23S ribosomal RNA, thus is important in its secondary structure. It is located near the subunit interface in the base of the L7/L12 stalk, and near the tRNA binding site of the peptidyltransferase center.Gentamicin-resistant mutations in this protein affect translation fidelity.

## Gene Ontology
Function: cytosolic large ribosomal subunit; response to antibiotic; rRNA binding; structural constituent of ribosome; translation

Protein: 50S ribosomal protein L6 (rplF, b3305, UniProt P0AG55)